Type: complex
Organism: Homo sapiens

Curated causal relations that act on it:
- CIC (Protein capicua homolog) up-regulates the activity of [this complex] by binding.
  Evidence (PMID 32229723; Mus musculus, brain): Mechanistically, we demonstrated that CIC represses VGF expression by tethering SIN3-HDAC to form a transcriptional corepressor complex. Mass spectrometry analysis of CIC-interacting proteins further identified the BRG1-containing mSWI/SNF complex whose function is necessary for transcriptional repression by CIC. CIC interacts with mSWI/SNF complex during neurogenesis. CIC tethers SIN3-HDAC corepressor complex and mSWI/SNF complex to VGF promoter during neurogenesis.
- HDAC1 (Histone deacetylase 1) is a component of [this complex].
  Evidence (PMID 21041482; Homo sapiens, HEK-293 cell): We report here the identification of a mammalian complex containing the corepressor Sin3B, the histone deacetylase HDAC1, Mrg15, and the PHD finger-containing Pf1 and show that this complex plays important roles in regulation of transcription. Sin3B, Pf1, Mrg15, and HDAC1 associate within a stable complex that binds H3K4me3/H3K36me3-enriched nucleosomes. We identify mammalian Pf1, a PHD finger protein, as a homologue of Rco1, and show that all four components, Sin3B, HDAC1, Mrg15, and Pf1, can form a stable complex, which is recruited downstream of the transcriptional start site through complex interactions with histones. these results indicate that the Pf1/Sin3B-containing complex is recruited at discrete sites within actively transcribed loci, likely through its interaction with H3K4me3/H3K36me3-enriched chromatin.
- MORF4L1 (Mortality factor 4-like protein 1) is a component of [this complex].
  Evidence (PMID 21041482; Homo sapiens, HEK-293 cell): We report here the identification of a mammalian complex containing the corepressor Sin3B, the histone deacetylase HDAC1, Mrg15, and the PHD finger-containing Pf1 and show that this complex plays important roles in regulation of transcription. Sin3B, Pf1, Mrg15, and HDAC1 associate within a stable complex that binds H3K4me3/H3K36me3-enriched nucleosomes. We identify mammalian Pf1, a PHD finger protein, as a homologue of Rco1, and show that all four components, Sin3B, HDAC1, Mrg15, and Pf1, can form a stable complex, which is recruited downstream of the transcriptional start site through complex interactions with histones. these results indicate that the Pf1/Sin3B-containing complex is recruited at discrete sites within actively transcribed loci, likely through its interaction with H3K4me3/H3K36me3-enriched chromatin. our data suggest that the tethering of HDAC1, as part of this complex, to these loci promotes histone deacetylation within the coding region and prevents uncontrolled RNAP II progression at transcribed loci.
- PHF12 (PHD finger protein 12) is a component of [this complex].
  Evidence (PMID 21041482; Homo sapiens, HEK-293 cell): We report here the identification of a mammalian complex containing the corepressor Sin3B, the histone deacetylase HDAC1, Mrg15, and the PHD finger-containing Pf1 and show that this complex plays important roles in regulation of transcription. Sin3B, Pf1, Mrg15, and HDAC1 associate within a stable complex that binds H3K4me3/H3K36me3-enriched nucleosomes. We identify mammalian Pf1, a PHD finger protein, as a homologue of Rco1, and show that all four components, Sin3B, HDAC1, Mrg15, and Pf1, can form a stable complex, which is recruited downstream of the transcriptional start site through complex interactions with histones. these results indicate that the Pf1/Sin3B-containing complex is recruited at discrete sites within actively transcribed loci, likely through its interaction with H3K4me3/H3K36me3-enriched chromatin.
- SIN3B (Paired amphipathic helix protein Sin3b) is a component of [this complex].
  Evidence (PMID 21041482; Homo sapiens, HEK-293 cell): We report here the identification of a mammalian complex containing the corepressor Sin3B, the histone deacetylase HDAC1, Mrg15, and the PHD finger-containing Pf1 and show that this complex plays important roles in regulation of transcription. Sin3B, Pf1, Mrg15, and HDAC1 associate within a stable complex that binds H3K4me3/H3K36me3-enriched nucleosomes. We identify mammalian Pf1, a PHD finger protein, as a homologue of Rco1, and show that all four components, Sin3B, HDAC1, Mrg15, and Pf1, can form a stable complex, which is recruited downstream of the transcriptional start site through complex interactions with histones. these results indicate that the Pf1/Sin3B-containing complex is recruited at discrete sites within actively transcribed loci, likely through its interaction with H3K4me3/H3K36me3-enriched chromatin.

Regulated entity: Sin3B_complex
Identifier: SIGNOR-C409
Members: SIN3B, HDAC1, PHF12, MORF4L1